Reaction: C3-dodecanoyl-CoA + NADH + acetyl-CoA + FADH2 = C5-tetradecanoyl-CoA + FAD + CoA + NAD(+)
Not balanced or not checked.
Compounds:
- C3-dodecanoyl-CoA (MNXM1092632; biggM:c3dodcoa)
- NADH (MNXM10; chebi:57945), C21H27N7O14P2, charge -2, SMILES NC(=O)C1=CN([C@@H]2O[C@H](COP(=O)([O-])OP(=O)([O-])OC[C@H]3O[C@@H](N4C=NC5=C4N=CN=C5N)[C@H](O)[C@@H]3O)[C@@H](O)[C@H]2O)C=CC1
- acetyl-CoA (MNXM1104266; chebi:57288), C23H34N7O17P3S, charge -4, SMILES CC(=O)SCCNC(=O)CCNC(=O)[C@H](O)C(C)(C)COP(=O)([O-])OP(=O)([O-])OC[C@H]1O[C@@H](N2C=NC3=C2N=CN=C3N)[C@H](O)[C@@H]1OP(=O)([O-])[O-]
- FADH2 (MNXM1105762; chebi:58307), C27H33N9O15P2, charge -2, SMILES CC1=CC2=C(C=C1C)N(C[C@H](O)[C@H](O)[C@H](O)COP(=O)([O-])OP(=O)([O-])OC[C@H]1O[C@@H](N3C=NC4=C3N=CN=C4N)[C@H](O)[C@@H]1O)C1=C(N2)C(=O)NC(=O)N1
- C5-tetradecanoyl-CoA (MNXM1092634; biggM:c5tetdcoa)
- FAD (MNXM1364149; chebi:57692), C27H33N9O15P2, charge 0, SMILES CC1=CC2=C(C=C1C)N(C[C@H](O)[C@H](O)[C@H](O)COP(=O)(O)OP(=O)(O)OC[C@H]1O[C@@H](N3C=NC4=C3N=CN=C4N)[C@H](O)[C@@H]1O)C1=NC(=O)NC(=O)C1=N2
- CoA (MNXM727276; chebi:57287), C21H32N7O16P3S, charge -4, SMILES CC(C)(COP(=O)([O-])OP(=O)([O-])OC[C@H]1O[C@@H](N2C=NC3=C2N=CN=C3N)[C@H](O)[C@@H]1OP(=O)([O-])[O-])[C@@H](O)C(=O)NCCC(=O)NCCS
- NAD(+) (MNXM8; chebi:57540), C21H26N7O14P2, charge -1, SMILES NC(=O)C1=CC=C[N+]([C@@H]2O[C@H](COP(=O)([O-])OP(=O)([O-])OC[C@H]3O[C@@H](N4C=NC5=C4N=CN=C5N)[C@H](O)[C@@H]3O)[C@@H](O)[C@H]2O)=C1

The same reaction in each source database:
- BiGG: Acetyl-CoA + Flavin adenine dinucleotide reduced + Nicotinamide adenine dinucleotide - reduced + C3-dodecanoyl-CoA = Coenzyme A + Flavin adenine dinucleotide oxidized + Nicotinamide adenine dinucleotide + C5-tetradecanoyl-CoA

Names: FAD 16

Source identifiers: BiGG FAD_16
MetaNetX MNXR157291
